Causal activity model. Organism: Homo sapiens.

1. pattern recognition receptor activity, enabled by IFIH1 [PMID 23273991]
   input: double-stranded RNA [PMID 23273991]
   provides input for step 2 (PPP1CA phosphatase activity) [PMID  23499489]
2. phosphatase activity, enabled by PPP1CA [PMID  23499489]
   input: IFIH1 [PMID  23499489]
   occurs in: cytoplasm [PMID  23499489]
   directly positively regulates (+) step 3 (IFIH1 identical protein binding)
3. identical protein binding, enabled by IFIH1 [PMID 23090998, PMID 30449722]
   input: ATP [PMID 30449722]; double-stranded RNA [PMID 30449722]
   occurs in: cytoplasm [PMID 11805321]
   directly positively regulates (+) step 4 (MAVS identical protein binding) [PMID 22314235]
4. identical protein binding, enabled by MAVS [PMID 16127453, PMID 26803627]
   occurs in: mitochondrial outer membrane [PMID 16127453]
   directly positively regulates (+) step 5 (MAVS signaling adaptor activity)
5. signaling adaptor activity, enabled by MAVS [PMID 26314863]
   occurs in: mitochondrial outer membrane [PMID 26314863]

Gene products: IFIH1, MAVS, PPP1CA

Model: SPModule IFIH1-MAVS